# References for The Human SARS Coronavirus Viroporin (SARS-VP) Family (TC 1.A.57)

Barrantes, F.J. (2021). Structural biology of coronavirus ion channels. Acta Crystallogr D Struct Biol 77: 391-402.
Bianchi, M., A. Borsetti, M. Ciccozzi, and S. Pascarella. (2020). SARS-Cov-2 ORF3a: Mutability and function. Int J Biol Macromol. [Epub: Ahead of Print]
Breitinger, U., N.S. Farag, H. Sticht, and H.G. Breitinger. (2022). Viroporins: Structure, function, and their role in the life cycle of SARS-CoV-2. Int J Biochem. Cell Biol. 145: 106185. [Epub: Ahead of Print]
Chan, C.M., H. Tsoi, W.M. Chan, S. Zhai, C.O. Wong, X. Yao, W.Y. Chan, S.K. Tsui, and H.Y. Chan. (2009). The ion channel activity of the SARS-coronavirus 3a protein is linked to its pro-apoptotic function. Int J Biochem. Cell Biol. 41: 2232-2239.
Chen, I.Y., M. Moriyama, M.F. Chang, and T. Ichinohe. (2019). Severe Acute Respiratory Syndrome Coronavirus Viroporin 3a Activates the NLRP3 Inflammasome. Front Microbiol 10: 50.
Chien, T.H., Y.L. Chiang, C.P. Chen, P. Henklein, K. Hänel, I.S. Hwang, D. Willbold, and W.B. Fischer. (2013). Assembling an ion channel: ORF 3a from SARS-CoV. Biopolymers 99: 628-635.
Kern, D.M., B. Sorum, S.S. Mali, C.M. Hoel, S. Sridharan, J.P. Remis, D.B. Toso, A. Kotecha, D.M. Bautista, and S.G. Brohawn. (2021). Cryo-EM structure of SARS-CoV-2 ORF3a in lipid nanodiscs. Nat Struct Mol Biol 28: 573-582.
Lu, W., B.J. Zheng, K. Xu, W. Schwarz, L. Du, C.K. Wong, J. Chen, S. Duan, V. Deubel, and B. Sun. (2006). Severe acute respiratory syndrome-associated coronavirus 3a protein forms an ion channel and modulates virus release. Proc. Natl. Acad. Sci. USA 103: 12540-12545.
Schindler, C. and W.B. Fischer. (2012). Sequence alignment of viral channel proteins with cellular ion channels. J Comput Biol 19: 1060-1072.
Schwarz, S., K. Wang, W. Yu, B. Sun, and W. Schwarz. (2011). Emodin inhibits current through SARS-associated coronavirus 3a protein. Antiviral Res 90: 64-69.
Tee, W.V., Z.W. Tan, K. Lee, E. Guarnera, and I.N. Berezovsky. (2021). Exploring the Allosteric Territory of Protein Function. J Phys Chem B 125: 3763-3780.
Zhang, B., Y. Jin, L. Zhang, H. Wang, and X. Wang. (2022). Pentamidine Ninety Years on: the Development and Applications of Pentamidine and its Analogs. Curr. Med. Chem. [Epub: Ahead of Print]